CCDC171 (Homo sapiens): relations recorded in Comparative Toxicogenomics Database
Pathway Commons computed the links between genes from records about chemicals. Many just mean that two genes share a chemical or a treatment in the cited papers.

CCDC171 has its expression controlled by NOG [PMID 27188386].
CCDC171 is affected by 2,3,7,8-tetrachlorodibenzodioxine [PMID 27913140]; N(alpha)-methyl-L-tryptophan [PMID 31054353]; O-methyleugenol [PMID 32234424]; S-(1,2-dichlorovinyl)-L-cysteine [PMID 35811015]; aflatoxin B1 [PMID 30157460]; aristolochic acid A [PMID 33212167]; atrazine [PMID 22378314]; benzo[a]pyrene [PMID 26238291]; bis(2-ethylhexyl) phthalate [PMID 31163220]; bisphenol A [PMID 31601247]; butanal [PMID 26079696]; cisplatin [PMID 27392435]; dorsomorphin [PMID 27188386]; ethylparaben [PMID 37690743]; fulvestrant [PMID 31601247]; lipopolysaccharide [PMID 35811015]; melphalan [PMID 22363485]; methotrexate [PMID 24449571]; methylmercury chloride [PMID 23103053, 28001369]; nickel atom [PMID 25583101]; pentanal [PMID 26079696]; phenylmercury acetate [PMID 26272509, 27188386]; potassium dichromate [PMID 23718831]; sodium arsenite [PMID 34032870]; thapsigargin [PMID 22378314].
CCDC171 is affected by trichostatin A [PMID 24935251]; tunicamycin [PMID 22378314]; valproic acid [PMID 29154799].